FAM193B: innate immunity interactions
Curated in InnateDB. Organism: Homo sapiens.

TRIM23 interacts with FAM193B (physical association). two hybrid, PMID 25416956